penicillin-N,2-oxoglutarate:oxygen oxidoreductase (ring-expanding)
KEGG reaction R05228

[Equation]
Deacetylcephalosporin C + H2O + 2 Succinate + 2 CO2 <=> Penicillin N + 2 2-Oxoglutarate + 2 Oxygen

[Compounds]
- H2O (C00001, H2O)
- Oxygen (C00007, O2)
- CO2 (C00011, CO2)
- 2-Oxoglutarate (C00026, C5H6O5)
- Succinate (C00042, C4H6O4)
- Deacetylcephalosporin C (C03112, C14H19N3O7S)
- Penicillin N (C06564, C14H21N3O6S)

[Substrate-product pairs]
- Deacetylcephalosporin C / Penicillin N (RC02474)

[Comment]
- multi-step reaction (see R05301 + R05229)
